MNXR167302: reaction in the MetaNetX namespace

Reaction: (9Z)-hexadecenoyl-CoA + 1-(9Z-octadecenoyl)-sn-glycero-3-phospho-L-serine = CoA + 1-(9Z-octadecenoyl)-2-(9Z-hexadecenoyl)-sn-glycero-3-phospho-L-serine
Mass and charge balanced.
Compounds:
- (9Z)-hexadecenoyl-CoA (MNXM1364251; chebi:61540), C37H60N7O17P3S, charge -4, SMILES CCCCCC/C=C\CCCCCCCC(=O)SCCNC(=O)CCNC(=O)[C@H](O)C(C)(C)COP(=O)([O-])OP(=O)([O-])OC[C@H]1O[C@@H](N2C=NC3=C2N=CN=C3N)[C@H](O)[C@@H]1OP(=O)([O-])[O-]
- 1-(9Z-octadecenoyl)-sn-glycero-3-phospho-L-serine (MNXM32944; chebi:74617), C24H45NO9P, charge -1, SMILES CCCCCCCC/C=C\CCCCCCCC(=O)OC[C@@H](O)COP(=O)([O-])OC[C@H]([NH3+])C(=O)[O-]
- CoA (MNXM727276; chebi:57287), C21H32N7O16P3S, charge -4, SMILES CC(C)(COP(=O)([O-])OP(=O)([O-])OC[C@H]1O[C@@H](N2C=NC3=C2N=CN=C3N)[C@H](O)[C@@H]1OP(=O)([O-])[O-])[C@@H](O)C(=O)NCCC(=O)NCCS
- 1-(9Z-octadecenoyl)-2-(9Z-hexadecenoyl)-sn-glycero-3-phospho-L-serine (MNXM78797; chebi:74901), C40H73NO10P, charge -1, SMILES CCCCCC/C=C\CCCCCCCC(=O)O[C@H](COC(=O)CCCCCCC/C=C\CCCCCCCC)COP(=O)([O-])OC[C@H]([NH3+])C(=O)[O-]

The same reaction in each source database:
- Rhea 37399: 1-(9Z-octadecenoyl)-sn-glycero-3-phospho-L-serine + (9Z)-hexadecenoyl-CoA = 1-(9Z-octadecenoyl)-2-(9Z-hexadecenoyl)-sn-glycero-3-phospho-L-serine + CoA
